Regulator: vasopressin
Type: small molecule
Organism: Homo sapiens
Identifier: CHEBI:9937

Targets:
- vasopressin (small molecule) up-regulates the activity of AVPR1A by chemical activation. PMID 31160049
- vasopressin (small molecule) up-regulates the activity of AVPR1B by chemical activation. PMID 31160049
- vasopressin (small molecule) up-regulates the activity of AVPR2 by chemical activation. PMID 31160049